Category: Wooly hair
Organism: Homo sapiens
Source: DisGeNet, disease

Members (5):
1. KRT25, KRT71, KRT74, LIPH, LPAR6